Organism: Salmonella paratyphi A (strain AKU_12601)

Member: Elongation factor P, gene efp (SSPA3855), UniProt B5BKF8
  Location: Cytoplasm
  Function: Involved in peptide bond synthesis. Alleviates ribosome stalling that occurs when 3 or more consecutive Pro residues or the sequence PPG is present in a protein, possibly by augmenting the peptidyl transferase activity of the ribosome. Modification of Lys-34 is required for alleviation.
  Evidence for the pathway: by sequence model
Member: Elongation factor protein EfpL, gene efpL (SSPA0601), UniProt B5BE26
  Location: Cytoplasm
  Function: Involved in peptide bond synthesis. Alleviates ribosome stalling at di-proline-containing sequences; in rare cases stalled nascent peptides lacking di-Pro can also be rescued.
  Evidence for the pathway: by sequence model

Pathway: polypeptide chain elongation (protein biosynthesis) in Salmonella paratyphi A (strain AKU_12601).
